MNXR170411: reaction in the MetaNetX namespace

Reaction: S-adenosyl-L-homocysteine + H(+) + an N-methylornithine lipid = S-adenosyl-L-methionine + an N(2)-[(3R)-3-(2-saturated-acyloxy)acyl]-L-ornithine lipid
Mass and charge balanced.
Compounds:
- S-adenosyl-L-homocysteine (MNXM1102167; chebi:57856), C14H20N6O5S, charge 0, SMILES NC1=NC=NC2=C1N=CN2[C@@H]1O[C@H](CSCC[C@H]([NH3+])C(=O)[O-])[C@@H](O)[C@H]1O
- H(+) (MNXM1; mnx:PROTON), H, charge 1, SMILES [H+]
- an N-methylornithine lipid (MNXM742207; chebi:138478), C11H18N2O5*2, charge 0, SMILES [*]CC(=O)O[C@H]([*])CC(=O)N[C@@H](CCC[NH2+]C)C(=O)[O-]
- S-adenosyl-L-methionine (MNXM1363767; chebi:59789), C15H23N6O5S, charge 1, SMILES C[S+](CC[C@H]([NH3+])C(=O)[O-])C[C@H]1O[C@@H](N2C=NC3=C2N=CN=C3N)[C@H](O)[C@@H]1O
- an N(2)-[(3R)-3-(2-saturated-acyloxy)acyl]-L-ornithine lipid (MNXM742205; chebi:138473), C10H16N2O5*2, charge 0, SMILES [*]CC(=O)O[C@H]([*])CC(=O)N[C@@H](CCC[NH3+])C(=O)[O-]

The same reaction in each source database:
- Rhea 55028: an N(2)-[(3R)-3-(2-saturated-acyloxy)acyl]-L-ornithine lipid + S-adenosyl-L-methionine = an N-methylornithine lipid + S-adenosyl-L-homocysteine + H(+)
